Reaction class: C5a-C7a:S2a+*-*+O7a:C1a+O5a-C1a+O6a
KEGG reaction class RC02746 (atom-type changes at the reaction centre, the different atoms and the matched atoms)

## Substrate-product pairs
* Acetyl-CoA / Acetyl phosphate
* Acetyl-CoA / Acetyl adenylate

## Reactions
* Acetyl-CoA + Orthophosphate <=> CoA + Acetyl phosphate (R00230)
* Acetyl adenylate + CoA <=> AMP + Acetyl-CoA (R00236)

## Pathways
* Taurine and hypotaurine metabolism (rn00430)
* Pyruvate metabolism (rn00620)
* Methane metabolism (rn00680)
* Other carbon fixation pathways (rn00720)
* Metabolic pathways (rn01100)
* Microbial metabolism in diverse environments (rn01120)
* Carbon metabolism (rn01200)

## Orthologs
* phosphate acetyltransferase [EC:2.3.1.8] (K00625)
* acetyl-CoA synthetase [EC:6.2.1.1] (K01895)
* acetate/butyrate---CoA ligase [EC:6.2.1.1 6.2.1.2] (K01913)
* phosphotransacetylase (K04020)
* phosphate acetyltransferase [EC:2.3.1.8] (K13788)
* putative phosphotransacetylase [EC:2.3.1.8] (K15024)
